nuclease (EC 3.1.30.2): catalytic mechanism

Serratia endonuclease is of particular interest because of its broad specificity, high activity and chemical stability. In addition antiviral and anti-tumour properties have been attributed to this enzyme. It acts without any apparent base preference and cleaves both single- and double - stranded DNA and RNA. Functionally, the enzyme is similar to DNase I as they are both magnesium-dependent endonucleases that catalyse the cleavage of 3'O-P bond. Although functional similarities exist, Serratia nuclease structure contrasts sharply with the protein fold observed in DNase I. Magnesium is important for activity, absence of magnesium significantly reduces the activity of the nuclease. The nuclease DNA-binding site is located between two main amino and carboxy-terminal structural domains of the protein, the DNA binding cleft is flanked by two rows of positively charged amino acids that could interact with about one full turn of DNA B-form. This cleft contains among other cationic amino acids, the invariant catalytic residues of ARG 87 and ARG 131, and also contains HIS 89 and GLU 127.
Reference protein: Nuclease, nucA (P13717) of Serratia marcescens
Reaction: water (CHEBI:15377) + single-stranded DNA (CHEBI:9160) => 2'-deoxynucleoside 3'-monophosphate(2-) (CHEBI:131705) + hydron (CHEBI:15378) + 5'-end 2'-deoxyribonucleotide(2-) residue (CHEBI:136412)

Mechanism proposal 1 (rating 3 of 3): HIS 89 and GLU 127 are both potential participants in the nuclease reaction. It has been postulated that HIS 89 serves as a general acid and GLU 127 serves as either a nucleophile or a general base. Phosphodiesters are hydrolysed via nucleophilic attack by a water molecule forming a penta-coordinated trigonal bipyramid intermediate.
Step 1. His89 deprotonates water, which initiates a nucleophilic attack on the phosphate of the DNA, forming a pentavalent intermediate in an addition reaction.
Step 2. The pentavalent intermediate collapses, eliminating the 3'-hydroxyl of the DNA, which deprotonates water, which in turn deprotonates Glu127.
Step 3. Inferred return step in which Glu abstracts a proton from water, and water abstracts a proton from His.
Chemical components: bimolecular nucleophilic addition, intermediate terminated, inferred reaction step, overall product formed, native state of enzyme regenerated, proton relay, proton transfer, unimolecular elimination by the conjugate base, intermediate collapse, overall reactant used, intermediate formation, rate-determining step
References: The active site of Serratia endonuclease contains a conserved magnesium-water cluster (PMID:10329193); Atomic structure of theSerratia marcescensendonuclease at 1.1 Å resolution and the enzyme reaction mechanism (PMID:10771425); Mechanism of Fe(III) – Zn(II) Purple Acid Phosphatase Based on Crystal Structures (PMID:8683579); Stereochemistry of cleavage of internucleotide bonds by Serratia marcescens endonuclease. (PMID:11553482); Advantage of Being a Dimer for Serratia marcescens Endonuclease (PMID:19053714); 2.1 Å structure of Serratia endonuclease suggests a mechanism for binding to double-stranded DNA (PMID:7664065); Three-dimensional structure ofSerratiamarcescensnuclease at 1.7 Å resolution and mechanism of its action (PMID:9257723)

Catalytic residues:
- His110 (His89 in PDB 1ql0 chain A, CATH 3.40.570.10): hydrogen bond acceptor, hydrogen bond donor, proton acceptor, proton donor
- Asn140 (Asn119 in PDB 1ql0 chain A, CATH 3.40.570.10): activator, hydrogen bond acceptor, hydrogen bond donor, metal ligand
- Glu148 (Glu127 in PDB 1ql0 chain A, CATH 3.40.570.10): electrostatic stabiliser, hydrogen bond acceptor, metal ligand, proton acceptor, proton donor
- Arg78 (Arg57 in PDB 1ql0 chain A, CATH 3.40.570.10): electrostatic stabiliser
- Asn131 (Asn110 in PDB 1ql0 chain A, CATH 3.40.570.10): electrostatic stabiliser, increase acidity, increase basicity
